Eribaxaban (USAN)
KEGG drug D08913

## Properties
  Formula: C24H22ClFN4O4
  Exact mass: 484.1314
  Mol weight: 484.9073

## Efficacy
  Antithrombotic, Factor Xa inhibitor

## Targets
  F10

## Pathways of the targets
  Complement and coagulation cascades (hsa04610)

## Class
  Blood modifier agent
  DG01950  Antithrombotic agent
  DG01662  Factor Xa inhibitor

## Classification
  Drug groups > Blood modifier agent > DG01950  Antithrombotic agent > DG01662  Factor Xa inhibitor
  Target-based classification of drugs > Enzymes > Hydrolases (EC3) > Serine peptidases > F10

## Comment
  Treatment of thromboembolic disorders

## Cross-references
  CAS: 536748-46-6
  PubChem: 96025596
  ChEBI: 140420
  PDB-CCD: 230[PDBj]
  LigandBox: D08913
